Automatic matches of the figure's words to Homo sapiens gene names (unchecked): BAX, BAD, BCL2

Caption: ASHD treatment can induce apoptosis through one of the following pathways. First, the DNA damages induced by ASHD could lead to the activation of p53, which can block the expression of BCL2. Downregulation of BCL2 probably leads to loss of mitochondrial membrane permeability and further to the activation of the initiator caspase 9. This results in the activation of the apoptotic protein cascade wherein caspase 3 gets cleaved and activated which can further either induce PARP cleavage or cleave the inhibitor of the caspase-activated DNase which finally results in fragmentation and degradation of the cellular DNA. In addition, ASHD activates p38 MAPK pathway, upregulation of proapoptotic proteins and BAD, which can directly result in apoptosis.
Paper: Propyl-2-(8-(3,4-Difluorobenzyl)-2′,5′-Dioxo-8-Azaspiro[Bicyclo[3.2.1] Octane-3,4′-Imidazolidine]-1′-yl) Acetate Induces Apoptosis in Human Leukemia Cells through Mitochondrial Pathway following Cell Cycle Arrest. Chandagirikoppal V. Kavitha, et al. PLoS One. 2013;8(7):e69103. PMC3724874, F7
Pathway figure: Propyl-2-(8-(3,4-Difluorobenzyl)-2′,5′-Dioxo-8-Azaspiro[Bicyclo[3.2.1] Octane-3,4′-Imidazolidine]-1′-yl) Acetate Induces Apoptosis in Human Leukemia Cells through Mitochondrial Pathway following Cell Cycle Arrest
